MNXR171707: reaction in the MetaNetX namespace

Reaction: UDP + H(+) + epiandrosterone 3-beta-D-glucoside = UDP-alpha-D-glucose + 3beta-hydroxy-5alpha-androstan-17-one
Mass and charge balanced.
Compounds:
- UDP (MNXM1102128; chebi:58223), C9H11N2O12P2, charge -3, SMILES O=C1C=CN([C@@H]2O[C@H](COP(=O)([O-])OP(=O)([O-])[O-])[C@@H](O)[C@H]2O)C(=O)N1
- H(+) (MNXM1; mnx:PROTON), H, charge 1, SMILES [H+]
- epiandrosterone 3-beta-D-glucoside (MNXM747830; chebi:145048), C25H40O7, charge 0, SMILES C[C@]12CC[C@H](O[C@@H]3O[C@H](CO)[C@@H](O)[C@H](O)[C@H]3O)C[C@@H]1CC[C@@H]1[C@@H]2CC[C@]2(C)C(=O)CC[C@@H]12
- UDP-alpha-D-glucose (MNXM1364019; chebi:58885), C15H22N2O17P2, charge -2, SMILES O=C1C=CN([C@@H]2O[C@H](COP(=O)([O-])OP(=O)([O-])O[C@H]3O[C@H](CO)[C@@H](O)[C@H](O)[C@H]3O)[C@@H](O)[C@H]2O)C(=O)N1
- 3beta-hydroxy-5alpha-androstan-17-one (MNXM731757; chebi:541975), C19H30O2, charge 0, SMILES C[C@]12CC[C@H](O)C[C@@H]1CC[C@@H]1[C@@H]2CC[C@]2(C)C(=O)CC[C@@H]12

The same reaction in each source database:
- Rhea 61820: 3beta-hydroxy-5alpha-androstan-17-one + UDP-alpha-D-glucose = epiandrosterone 3-beta-D-glucoside + UDP + H(+)
